chitin degradation II (PWY-6902)

Organism: Pseudomonas aeruginosa PAO1
Source: PAMDB

Proteins:
chitinase (chiC, PA2300); Beta-hexosaminidase (nagZ, PA3005)

Metabolites:
chitotriose; H2O